# Calcium/calmodulin-dependent protein kinase isoform A (gene CAMK2G, UniProt Q13555, HMDBP09421)

Organism: Homo sapiens
Type: enzyme
EC: 2.7.11.17
General function: Involved in calmodulin-dependent protein kinase activity
Domains: Pkinase (PF00069)

## Associated metabolites
Calcium; Adenosine triphosphate; ADP; ryanodine

## Gene Ontology
Function: calmodulin binding; protein kinase activity; protein serine/threonine kinase activity; calmodulin-dependent protein kinase activity; protein binding; atp binding; adenyl ribonucleotide binding; adenyl nucleotide binding; purine nucleoside binding; nucleoside binding; kinase activity; transferase activity, transferring phosphorus-containing groups; transferase activity; catalytic activity; binding
Process: phosphorylation; protein amino acid phosphorylation; phosphate metabolic process; phosphorus metabolic process; cellular metabolic process; metabolic process

## References
PMID 8449910